Staurosporine (part 2 of 2)
Homo sapiens, Comparative Toxicogenomics Database, MeSH D019311

- Staurosporine results in increased apoptotic process, in Amnion, Epithelium, Cells, Cultured (PMID 10554762)
- Staurosporine results in increased apoptotic process, in Neuroglia, Tumor Cells, Cultured (PMID 10663630)
- Staurosporine results in increased apoptotic process, in Fibroblasts, Cells, Cultured (PMID 11010806)
- Staurosporine results in increased apoptotic process, in HeLa Cells (PMID 12579951, 16402917, 18451153)
- Staurosporine results in increased apoptotic process, in U937 Cells (PMID 10816077)
- Staurosporine results in increased apoptotic process, in Gingiva, Fibroblasts, Cell Line (PMID 14718647)
- Staurosporine results in increased apoptotic process, in Sympathetic Nervous System, Cell Line, Tumor (PMID 12180275)
- Staurosporine results in increased apoptotic process, in Gingiva, Fibroblasts, Cells, Cultured (PMID 16927020)
- Staurosporine results in increased apoptotic process, in Pancreas, Cell Line, Tumor (PMID 14749476)
- Staurosporine results in increased apoptotic process, in Prostate, Cell Line, Tumor (PMID 18451153, 18832097)
- Staurosporine results in increased apoptotic process, in Mammary Glands, Human, Cell Line, Tumor (PMID 16213648)
- Staurosporine results in increased apoptotic process, in Trophoblasts (PMID 16556679)
- Staurosporine results in increased apoptotic process, in Jurkat Cells (PMID 10222263)
- Staurosporine results in increased apoptotic process, in Neuroglia, Cell Line, Tumor (PMID 17234824)
- Staurosporine results in increased apoptotic process, in HL-60 Cells (PMID 11853698, 19552762)
- Staurosporine results in increased apoptotic process, in Blood Cells, Cell Line, Tumor (PMID 11853698)
- Staurosporine results in increased apoptotic process, in Breast, Cell Line, Tumor (PMID 11502879, 15817572, 18451153)
- Staurosporine results in increased apoptotic process, in Endometrium, Stromal Cells, Cell Line, Tumor (PMID 18850582)
- Staurosporine results in increased apoptotic process, in Neurons, Cell Line, Tumor (PMID 12443983, 12871656, 16803879)
- Staurosporine results in increased apoptotic process, in Adipocytes, Cell Line, Tumor (PMID 15217956)
- Staurosporine results in increased apoptotic process, in HCT116 Cells (PMID 18451153)
- Staurosporine results in increased apoptotic process, in HT29 Cells (PMID 18451153)
- Staurosporine results in increased apoptotic process, in Lung, Cell Line, Tumor (PMID 18451153)
- Staurosporine results in increased apoptotic process, in Ovary, Cell Line, Tumor (PMID 18451153)
- Staurosporine results in increased apoptotic process, in Bone and Bones, Cell Line, Tumor (PMID 15809080, 18451153)
- Staurosporine results in increased apoptotic process, in Retina, Epithelial Cells, Cells, Cultured (PMID 18451153)
- Staurosporine results in increased apoptotic process, in T-Lymphocytes, Cells, Cultured (PMID 18218830)
- Staurosporine results in increased apoptotic process, in Hepatocytes (PMID 24912781)
- Staurosporine results in increased apoptotic process, in Cells, Cultured (PMID 24912781)
- Staurosporine results in increased apoptotic process, in Endothelial Cells (PMID 25586182)
- Staurosporine results in increased apoptotic process, in B-Lymphocytes, Cell Line, Tumor (PMID 21933852)
- Staurosporine results in increased apoptotic process, in Muscle, Skeletal, Cells, Cultured (PMID 28223195)
- Staurosporine results in increased apoptotic process, in Human Umbilical Vein Endothelial Cells (PMID 26775663)
- Staurosporine results in increased apoptotic process, in Bronchi, Epithelial Cells, Cell Line (PMID 26419736)
- Staurosporine results in increased apoptotic process, in Macrophages (PMID 32712770)
- Staurosporine results in increased apoptotic process, in Hep G2 Cells (PMID 35182693)
- Staurosporine results in increased apoptotic process, in A549 Cells (PMID 19738048)
- [Staurosporine results in increased apoptotic process] which results in increased cleavage of PARP1 protein, in A549 Cells (PMID 19738048)
- Tetrachlorodibenzodioxin inhibits the reaction [Staurosporine results in increased apoptotic process], in Mammary Glands, Human, Cell Line, Tumor (PMID 16213648)
- Thiopental inhibits the reaction [Staurosporine results in increased apoptotic process], in T-Lymphocytes, Cells, Cultured (PMID 18218830)
- Staurosporine affects ATP metabolic process, in Hepatocytes (PMID 24912781)
- Staurosporine affects ATP metabolic process, in Cells, Cultured (PMID 24912781)
- ATG7 protein affects the reaction [Staurosporine results in increased autophagy of mitochondrion], in Neurons, Cell Line, Tumor (PMID 24036476)
- Staurosporine results in increased autophagy of mitochondrion, in Neurons, Cell Line, Tumor (PMID 24036476)
- Staurosporine results in decreased cell cycle, in Stomach, Cell Line, Tumor (PMID 9858922)
- Staurosporine results in decreased cell cycle, in Breast, Cell Line, Tumor (PMID 11502879)
- Staurosporine results in increased cell cycle, in HL-60 Cells (PMID 9458082)
- Acetaminophen promotes the reaction [Staurosporine results in increased cell death], in Brain, Cell Line, Tumor (PMID 17245372)
- Acetaminophen promotes the reaction [[Staurosporine results in increased cell death] which results in decreased abundance of Glutathione], in Brain, Cell Line, Tumor (PMID 17245372)
- Acetylcysteine inhibits the reaction [Acetaminophen promotes the reaction [Staurosporine results in increased cell death]], in Brain, Cell Line, Tumor (PMID 17245372)
- BCL2 protein inhibits the reaction [Staurosporine results in increased cell death], in T-Lymphocytes, Cell Line, Tumor (PMID 11535817)
- Bongkrekic Acid inhibits the reaction [Acetaminophen promotes the reaction [Staurosporine results in increased cell death]], in Brain, Cell Line, Tumor (PMID 17245372)
- Bongkrekic Acid inhibits the reaction [Staurosporine results in increased cell death], in Brain, Cell Line, Tumor (PMID 17245372)
- Disulfiram inhibits the reaction [Acetaminophen promotes the reaction [Staurosporine results in increased cell death]], in Brain, Cell Line, Tumor (PMID 17245372)
- manganese(III)-tetrakis(4-benzoic acid)porphyrin inhibits the reaction [Acetaminophen promotes the reaction [Staurosporine results in increased cell death]], in Brain, Cell Line, Tumor (PMID 17245372)
- Minocycline inhibits the reaction [Staurosporine results in increased cell death], in Nervous System, Cell Line, Tumor (PMID 15964487)
- Staurosporine inhibits the reaction [gomesin results in increased cell death], in Cell Line, Tumor (PMID 20433817)
- Staurosporine results in increased cell death, in Nervous System, Cell Line, Tumor (PMID 15964487)
- Staurosporine results in increased cell death, in T-Lymphocytes, Cell Line, Tumor (PMID 11535817)
- Staurosporine results in increased cell death, in HeLa Cells (PMID 15665074)
- Staurosporine results in increased cell death, in Brain, Cell Line, Tumor (PMID 17245372, 29938581)
- Staurosporine results in increased cell death, in Umbilical Veins, Myocytes, Smooth Muscle, Cells, Cultured (PMID 25704409)
- [Staurosporine results in increased cell death] which results in decreased abundance of Glutathione, in Brain, Cell Line, Tumor (PMID 17245372)
- [Staurosporine results in increased cell death] which results in decreased secretion of Dinoprostone, in Brain, Cell Line, Tumor (PMID 17245372)
- Staurosporine promotes the reaction [Bucladesine results in increased cell differentiation], in HL-60 Cells (PMID 1648909)
- Staurosporine promotes the reaction [Dactinomycin results in increased cell differentiation], in HL-60 Cells (PMID 1648909)
- Staurosporine promotes the reaction [Dimethyl Sulfoxide results in increased cell differentiation], in HL-60 Cells (PMID 1648909)
- Rotenone promotes the reaction [Staurosporine results in decreased cell population proliferation], in Thymus Gland, Cell Line, Tumor (PMID 21223980)
- Staurosporine inhibits the reaction [Dinoprostone results in increased cell population proliferation], in Bone and Bones, Cells (PMID 8889840)
- Staurosporine inhibits the reaction [Nicotine results in increased cell population proliferation], in Urinary Bladder, Epithelial Cells, Cell Line, Tumor (PMID 18448488)
- Staurosporine promotes the reaction [Rotenone results in decreased cell population proliferation], in Thymus Gland, Cell Line, Tumor (PMID 21223980)
- Staurosporine results in decreased cell population proliferation, in Lung, Fibroblasts (PMID 20579391)
- Staurosporine results in decreased cell population proliferation, in Thymus Gland, Cell Line, Tumor (PMID 21223980)
- Staurosporine results in decreased cell population proliferation, in Brain, Cell Line, Tumor (PMID 39674444)
- [Staurosporine results in increased secretion of CASP3 protein] which results in decreased cell population proliferation, in HEK293 Cells (PMID 26963176)
- Staurosporine affects cellular component organization, in Bone and Bones, Cell Line, Tumor (PMID 35483669)
- GJA1 protein affects the reaction [Staurosporine results in decreased cellular metabolic process], in Kidney Tubules, Proximal, Epithelial Cells, Cell Line, Transformed (PMID 34785303)
- Staurosporine promotes the reaction [Acetaldehyde results in decreased cellular metabolic process], in Hep G2 Cells (PMID 35158046)
- Staurosporine promotes the reaction [Acetaldehyde results in decreased cellular metabolic process], in Liver, Cell Line, Tumor (PMID 35158046)
- Staurosporine promotes the reaction [Ethanol results in decreased cellular metabolic process], in Hep G2 Cells (PMID 35158046)
- Staurosporine promotes the reaction [Ethanol results in decreased cellular metabolic process], in Liver, Cell Line, Tumor (PMID 35158046)
- Staurosporine results in decreased cellular metabolic process, in Myoblasts, Cells, Cultured (PMID 22108603)
- Staurosporine results in decreased cellular metabolic process, in Muscle Fibers, Skeletal, Cells, Cultured (PMID 22108603)
- Staurosporine results in decreased cellular metabolic process, in Ovary, Cell Line, Tumor (PMID 34856211)
- Staurosporine results in decreased cellular metabolic process, in Colon, Cell Line, Tumor (PMID 34856211)
- Staurosporine results in decreased cellular metabolic process, in Hep G2 Cells (PMID 35182693)
- Staurosporine results in decreased cellular metabolic process, in Kidney Tubules, Proximal, Epithelial Cells, Cell Line, Transformed (PMID 34785303)
- Staurosporine results in decreased cellular metabolic process, in MCF-7 Cells (PMID 37591408)
- Staurosporine results in increased cellular metabolic process, in Embryo, Mammalian, Palate, Mesoderm, Cells (PMID 38191190)
- Staurosporine results in increased cellular response to DNA damage stimulus, in Breast, Cell Line, Tumor (PMID 30660566)
- benzyloxycarbonylvalyl-alanyl-aspartyl fluoromethyl ketone inhibits the reaction [Staurosporine results in increased cysteine-type endopeptidase activity], in Neuroglia, Cell Line, Tumor, Spheroids, Cellular (PMID 23968587)
- Staurosporine results in increased cysteine-type endopeptidase activity, in Placenta, Trophoblasts, Cell Line, Tumor (PMID 31730886, 34302491)
- Staurosporine results in increased cysteine-type endopeptidase activity, in Placenta, Trophoblasts, Cell Line, Transformed (PMID 34302491)
- Staurosporine results in increased cysteine-type endopeptidase activity, in Neuroglia, Cell Line, Tumor, Spheroids, Cellular (PMID 23968587)
- Staurosporine results in increased cysteine-type peptidase activity, in Trophoblasts, Cell Line, Transformed (PMID 38748041)
- Staurosporine affects glutathione biosynthetic process, in Hepatocytes (PMID 24912781)
- Staurosporine affects glutathione biosynthetic process, in Cells, Cultured (PMID 24912781)
- Staurosporine results in increased glutathione metabolic process, in Bronchi, Epithelial Cells, Cell Line, Transformed (PMID 32387680)
- Staurosporine inhibits the reaction [cannabidivarin inhibits the reaction [[[gamma-Aminobutyric Acid results in increased positive regulation of GABA-A receptor activity] which results in decreased susceptibility to gamma-Aminobutyric Acid] which results in decreased ligand-gated ion channel signaling pathway]], in Hippocampus, Subcellular Fractions (PMID 29588939)
- Staurosporine results in increased negative regulation of cell cycle phase transition, in Foreskin, Dermis, Endothelium, Lymphatic, Endothelial Cells, Cell Line (PMID 38275666)
- Staurosporine results in increased negative regulation of cell population proliferation, in Hep G2 Cells (PMID 29933105)
- Staurosporine results in increased negative regulation of cell population proliferation, in Granulocyte Precursor Cells (PMID 31356851)
- Staurosporine results in increased negative regulation of cell population proliferation, in Bone and Bones, Cell Line, Tumor (PMID 35483669)
- Staurosporine results in increased negative regulation of cell population proliferation, in Liver, Hepatocytes (PMID 35337807)
- Staurosporine results in increased negative regulation of cell volume, in Kidney Tubules, Proximal, Cell Line, Tumor (PMID 17097791)
- Staurosporine results in increased negative regulation of mitochondrial membrane potential, in PC-3 Cells (PMID 31433962)
- quinoline-val-asp(OMe)-CH2-OPH inhibits the reaction [Staurosporine results in increased nuclear fragmentation involved in apoptotic nuclear change], in Neural Stem Cells, Cell Line, Tumor (PMID 26124276)
- Staurosporine results in increased nuclear fragmentation involved in apoptotic nuclear change, in Neural Stem Cells, Cell Line, Tumor (PMID 26124276)
- Staurosporine results in increased peptidase activator activity involved in apoptotic process, in Decidua, Fibroblasts, Cells, Cultured (PMID 30502353)
- Staurosporine results in increased peptidase activator activity involved in apoptotic process, in Endometrium, Stromal Cells, Cell Line (PMID 30502353)
- Staurosporine inhibits the reaction [F2 protein results in increased peptidyl-tyrosine phosphorylation], in Blood Platelets (PMID 19814731)
- manganese(III)-tetrakis(4-benzoic acid)porphyrin inhibits the reaction [Staurosporine results in increased phosphatidylserine exposure on apoptotic cell surface], in HL-60 Cells (PMID 19002561)
- Staurosporine results in increased phosphatidylserine exposure on apoptotic cell surface, in Kidney Tubules, Proximal, Cell Line, Tumor (PMID 17097791)
- Staurosporine results in increased phosphatidylserine exposure on apoptotic cell surface, in HL-60 Cells (PMID 19002561)
- Staurosporine inhibits the reaction [alanyl-tyrosyl-prolyl-glycyl-lysyl-phenylalanine results in increased platelet aggregation], in Blood (PMID 19814731)
- Staurosporine inhibits the reaction [F2 protein results in increased platelet aggregation], in Blood (PMID 19814731)
- Staurosporine inhibits the reaction [TFLLRNPNDK-NH2 results in increased platelet aggregation], in Blood (PMID 19814731)
- 4,4'-Diisothiocyanostilbene-2,2'-Disulfonic Acid inhibits the reaction [Staurosporine results in increased positive regulation of apoptotic DNA fragmentation], in HL-60 Cells (PMID 19002561)
- manganese(III)-tetrakis(4-benzoic acid)porphyrin inhibits the reaction [Staurosporine results in increased positive regulation of apoptotic DNA fragmentation], in HL-60 Cells (PMID 19002561)
- Staurosporine results in increased positive regulation of apoptotic DNA fragmentation, in HL-60 Cells (PMID 19002561)
- [AP20187 results in increased activity of IGF1R protein mutant form] inhibits the reaction [Staurosporine results in increased positive regulation of apoptotic process], in MCF-7 Cells (PMID 29330302)
- EOMES protein inhibits the reaction [Staurosporine results in increased positive regulation of apoptotic process], in HCT116 Cells (PMID 27539959)
- EOMES protein inhibits the reaction [Staurosporine results in increased positive regulation of apoptotic process], in HT29 Cells (PMID 27539959)
- IGF1 protein inhibits the reaction [Staurosporine results in increased positive regulation of apoptotic process], in MCF-7 Cells (PMID 29330302)
- INS protein inhibits the reaction [Staurosporine results in increased positive regulation of apoptotic process], in MCF-7 Cells (PMID 29330302)
- quinoline-val-asp(OMe)-CH2-OPH inhibits the reaction [Staurosporine results in increased positive regulation of apoptotic process], in Neural Stem Cells, Cell Line, Tumor (PMID 26124276)
- Staurosporine results in increased positive regulation of apoptotic process, in Melanocytes, Cell Line, Tumor (PMID 22484375)
- Staurosporine results in increased positive regulation of apoptotic process, in Caco-2 Cells (PMID 22484375, 33554279)
- Staurosporine results in increased positive regulation of apoptotic process, in MCF-7 Cells (PMID 22484375, 23675469, 29330302)
- Staurosporine results in increased positive regulation of apoptotic process, in Mammary Glands, Human, Cell Line, Tumor (PMID 27554043)
- Staurosporine results in increased positive regulation of apoptotic process, in Neural Stem Cells, Cell Line, Tumor (PMID 26124276, 27392949, 30502331)
- Staurosporine results in increased positive regulation of apoptotic process, in HCT116 Cells (PMID 27539959)
- Staurosporine results in increased positive regulation of apoptotic process, in HT29 Cells (PMID 27539959)
- Staurosporine results in increased positive regulation of apoptotic process, in Hep G2 Cells (PMID 29341879)
- Staurosporine results in increased positive regulation of apoptotic process, in Hepatocytes, Cell Line, Tumor (PMID 33554279)
- Staurosporine results in decreased positive regulation of ATP biosynthetic process, in Wharton Jelly, Mesenchymal Stem Cells, Spheroids, Cellular, Cells, Cultured (PMID 28898253)
- Staurosporine results in increased positive regulation of cell death, in Mammary Glands, Human, Cell Line, Tumor (PMID 25330770)
- Staurosporine results in increased positive regulation of cell death, in Jurkat Cells (PMID 31401084)
- EOMES protein inhibits the reaction [Staurosporine results in decreased positive regulation of cell population proliferation], in HT29 Cells (PMID 27539959)
- Staurosporine results in decreased positive regulation of cell population proliferation, in HT29 Cells (PMID 27539959)
- quinoline-val-asp(OMe)-CH2-OPH inhibits the reaction [Staurosporine results in increased positive regulation of cysteine-type endopeptidase activity involved in execution phase of apoptosis], in Neural Stem Cells, Cell Line, Tumor (PMID 26124276)
- Staurosporine results in increased positive regulation of cysteine-type endopeptidase activity involved in execution phase of apoptosis, in Neural Stem Cells, Cell Line, Tumor (PMID 26124276)
- Staurosporine inhibits the reaction [cannabidivarin inhibits the reaction [[gamma-Aminobutyric Acid results in increased positive regulation of GABA-A receptor activity] which results in decreased susceptibility to gamma-Aminobutyric Acid]], in Hippocampus, Subcellular Fractions (PMID 29588939)
- manganese(III)-tetrakis(4-benzoic acid)porphyrin inhibits the reaction [Staurosporine results in decreased positive regulation of mitochondrial membrane potential], in HL-60 Cells, Mitochondria (PMID 19002561)
- Staurosporine results in decreased positive regulation of mitochondrial membrane potential, in Retinal Pigment Epithelium, Cell Line (PMID 25451566)
- Staurosporine results in decreased positive regulation of mitochondrial membrane potential, in HL-60 Cells, Mitochondria (PMID 19002561)
- 4,4'-Diisothiocyanostilbene-2,2'-Disulfonic Acid inhibits the reaction [Staurosporine results in increased positive regulation of mitochondrial outer membrane permeabilization involved in apoptotic signaling pathway], in HL-60 Cells (PMID 19002561)
- 4,4'-Diisothiocyanostilbene-2,2'-Disulfonic Acid inhibits the reaction [[Staurosporine results in increased positive regulation of mitochondrial outer membrane permeabilization involved in apoptotic signaling pathway] which affects the localization of SOD1 protein], in HL-60 Cells (PMID 19002561)
- manganese(III)-tetrakis(4-benzoic acid)porphyrin inhibits the reaction [Staurosporine results in increased positive regulation of mitochondrial outer membrane permeabilization involved in apoptotic signaling pathway], in HL-60 Cells (PMID 19002561)
- manganese(III)-tetrakis(4-benzoic acid)porphyrin inhibits the reaction [[Staurosporine results in increased positive regulation of mitochondrial outer membrane permeabilization involved in apoptotic signaling pathway] which affects the localization of SOD1 protein], in HL-60 Cells (PMID 19002561)
- Staurosporine results in increased positive regulation of mitochondrial outer membrane permeabilization involved in apoptotic signaling pathway, in HL-60 Cells (PMID 19002561)
- [Staurosporine results in increased positive regulation of mitochondrial outer membrane permeabilization involved in apoptotic signaling pathway] which affects the localization of SOD1 protein, in HL-60 Cells (PMID 19002561)
- Staurosporine inhibits the reaction [SERPINC1 protein results in increased positive regulation of neutrophil chemotaxis], in Neutrophils (PMID 11801740)
- Staurosporine results in decreased positive regulation of phagocytosis, in Monocytes, Cell Line (PMID 17958546)
- Staurosporine inhibits the reaction [Tetradecanoylphorbol Acetate results in increased positive regulation of protein kinase C activity], in Prostate, Cell Line, Tumor (PMID 18313772)
- Staurosporine results in increased positive regulation of protein targeting to mitochondrion, in Kidney Tubules, Proximal, Cell Line (PMID 29410032)
- [Staurosporine results in increased positive regulation of protein targeting to mitochondrion] which affects the localization of BAX protein, in Kidney Tubules, Proximal, Cell Line (PMID 29410032)
- manganese(III)-tetrakis(4-benzoic acid)porphyrin inhibits the reaction [Staurosporine results in increased positive regulation of reactive oxygen species biosynthetic process], in HL-60 Cells (PMID 19002561)
- Staurosporine results in increased positive regulation of reactive oxygen species biosynthetic process, in HL-60 Cells (PMID 19002561)
- 4,4'-Diisothiocyanostilbene-2,2'-Disulfonic Acid inhibits the reaction [Staurosporine results in increased positive regulation of release of cytochrome c from mitochondria], in HL-60 Cells (PMID 19002561)
- 4,4'-Diisothiocyanostilbene-2,2'-Disulfonic Acid inhibits the reaction [[Staurosporine results in increased positive regulation of release of cytochrome c from mitochondria] which affects the localization of CYCS protein], in HL-60 Cells (PMID 19002561)
- manganese(III)-tetrakis(4-benzoic acid)porphyrin inhibits the reaction [Staurosporine results in increased positive regulation of release of cytochrome c from mitochondria], in HL-60 Cells (PMID 19002561)
- manganese(III)-tetrakis(4-benzoic acid)porphyrin inhibits the reaction [[Staurosporine results in increased positive regulation of release of cytochrome c from mitochondria] which affects the localization of CYCS protein], in HL-60 Cells (PMID 19002561)
- Staurosporine results in increased positive regulation of release of cytochrome c from mitochondria, in HL-60 Cells (PMID 19002561)
- [Staurosporine results in increased positive regulation of release of cytochrome c from mitochondria] which affects the localization of CYCS protein, in HL-60 Cells (PMID 19002561)
- Staurosporine affects the reaction [[Formaldehyde affects protein import into nucleus] which affects the import of SET protein alternative form], in Breast, Cell Line, Tumor (PMID 36534342)
- Staurosporine inhibits the reaction [Tetradecanoylphorbol Acetate results in increased protein kinase C activity], in Human Umbilical Vein Endothelial Cells, Cell Line, Transformed (PMID 10484327)
- Staurosporine results in decreased protein kinase C signaling, in Prostate, Cell Line, Tumor (PMID 18313772)
- manganese(III)-tetrakis(4-benzoic acid)porphyrin inhibits the reaction [Staurosporine results in increased protein oxidation], in HL-60 Cells, Mitochondria (PMID 19002561)
- Staurosporine results in increased protein oxidation, in HL-60 Cells, Mitochondria (PMID 19002561)
- Staurosporine affects the reaction [anthophyllite results in increased reactive oxygen species biosynthetic process], in Leukocytes (PMID 11896666)
- Staurosporine affects regulation of mitochondrial membrane potential, in B-Lymphocytes, Cell Line, Tumor (PMID 21933852)
- Staurosporine inhibits the reaction [gomesin results in increased response to oxidative stress], in Cell Line, Tumor (PMID 20433817)
- Staurosporine promotes the reaction [N-acetyl-S-(3-oxo-3-carboxy-n-propyl)cysteine promotes the reaction [[N-Formylmethionine Leucyl-Phenylalanine results in increased superoxide anion generation] which results in increased abundance of Superoxides]], in Neutrophils (PMID 9437538)
